50S ribosomal protein L1 (rplA, b3984, UniProt P0A7L0)

Organism: Escherichia coli K-12 MG1655
General function: translation
Specific function: One of the primary rRNA binding proteins, it binds very close to the 3'-end of the 23S rRNA. Forms part of the L1 stalk. It is often not seen in high-resolution crystal structures, but can be seen in cryo_EM and 3D reconstruction models. These indicate that the distal end of the stalk moves by approximately 20 angstroms (PubMed:12859903). This stalk movement is thought to be coupled to movement of deacylated tRNA into and out of the E site, and thus to participate in tRNA translocation (PubMed:12859903). Contacts the P and E site tRNAs.Protein L1 is also a translational repressor protein, it controls the translation of the L11 operon by binding to its mRNA.

Gene Ontology
Function: cytosolic large ribosomal subunit; negative regulation of translational initiation; rRNA binding; structural constituent of ribosome; translation; tRNA binding